Pathway figure: Aspects of the mammalian unfolded protein response (UPR) and the component of the pathway that regulates them
Paper: 壽The mammalian endoplasmic reticulum as a sensor for cellular stress. Yanjun Ma, et al. Cell Stress Chaperones. 2002 Apr;7(2):222-229. PMC514821, Fig. 1

Caption: Aspects of the mammalian unfolded protein response (UPR) and the component of the pathway that regulates them. The signal for UPR activation is the accumulation of unfolded proteins that bind to the endoplasmic reticulum (ER) chaperone BiP. This signal is transduced by 2 transmembrane kinases (Ire1 and PERK) and an ER-tethered transcription factor (ATF6). PERK activation leads to eIF2-α phosphorylation, causing a general inhibition of protein translation, cell cycle arrest, and ATF4 synthesis. Other downstream effects of UPR activation include the transcriptional up-regulation of ER chaperones, CHOP induction, and XBP-1 messenger ribonucleic acid cleavage, resulting in an altered form of the XBP-1 transcription factor. UPR activation is accompanied by alterations in the transcription of a number of genes, most notably those regulated by ATF6, ATF4, and XBP-1. If the stress conditions persist, apoptotic signaling pathways are activated, in part, through the cleavage of procaspase 12
